CDP-diacylglycerol degradation in Enterobacter cloacae

Class: Phospholipid metabolism

Sub-pathway: phosphatidate from CDP-diacylglycerol
Step 1 of 1: CDP-diacylglycerol pyrophosphatase, gene cdh, UniProt Q9Z6C1, EC 3.6.1.26
  a CDP-1,2-diacyl-sn-glycerol + H2O = a 1,2-diacyl-sn-glycero-3-phosphate + CMP + 2 H(+) [RHEA:15221]
  Location: Cell inner membrane; Single-pass membrane protein
